inauzhin
organism not stated, Comparative Toxicogenomics Database, MeSH C573921

Inauzhin results in decreased activity of protein:
- SIRT1 (PMID 24296261)
